Relations of Homo sapiens INKA1 in Comparative Toxicogenomics Database, through Pathway Commons

INKA1 is affected by Arsenic Trioxide [PMID 20458559]; BKM120 [PMID 36139627]; Delta(9)-tetrahydrocannabinol [PMID 29691375]; Lactic Acid [PMID 30851411]; Licochalcone B [PMID 33647349]; S-(1,2-dichlorovinyl)-L-cysteine [PMID 35811015]; aflatoxin B1 [PMID 22100608, 27153756]; benzo[a]pyrene [PMID 32234424]; cisplatin [PMID 27392435]; diazinon [PMID 22964155]; lipopolysaccharide [PMID 26582142, 35811015]; sotorasib [PMID 36139627]; sunitinib [PMID 31533062]; trametinib [PMID 36139627]; valproic acid [PMID 29154799].